AraQ regulon
Bifidobacterium breve DSM 20213, RegPrecise 3

Biological process: Central carbohydrate metabolism; Arabinose utilization; Arabinose oligosaccharide utilization
Regulator family: LacI
Regulator locus tag: BIFBRE_02212
Regulog: AraQ - Bifidobacteriaceae
Regulator type: Transcription factor
Size: 15 genes in 11 operons
Method: comparative genomics reconstruction; positions are relative to the first gene's start codon

Regulated operons:
Operon gap
  Site: CAATGTGAGCGCTCACAAAA at -155 (score 6.2)
  gap (BIFBRE_01690): NAD-dependent glyceraldehyde-3-phosphate dehydrogenase (EC 1.2.1.12)
Operon pyk
  Site: CAGTGTGAGCGCTCACAACA at -77 (score 6)
  pyk (BIFBRE_01051): Pyruvate kinase (EC 2.7.1.40)
Operon BIFBRE_00166
  Site: ACGTGTGAGCGTTCACACCG at -107 (score 5.2)
  BIFBRE_00166: Biotin-protein ligase (EC 6.3.4.15)
Operon BIFBRE_00165-BIFBRE_00164
  Site: CGGTGTGAACGCTCACACGT at -213 (score 5.2)
  BIFBRE_00165: hypothetical protein
  BIFBRE_00164: Regulator of polyketide synthase expression
Operon malE
  Site: GCATGTTAGCGCTCTCATTG at -229 (score 4.9)
  malE (BIFBRE_00012): Maltose/maltodextrin ABC transporter, substrate binding protein
Operon glgB-BIFBRE_01038-BIFBRE_01037
  Site: CAATGAGAGCGCTCACAATC at -108 (score 5.4)
  glgB (BIFBRE_01039): 1,4-alpha-glucan (glycogen) branching enzyme, GH-13-type (EC 2.4.1.18)
  BIFBRE_01038: response regulator of two-component system
  BIFBRE_01037: histidine kinase sensor of two-component system
Operon galM
  Site: GATTGCGAGCGGTAACAATA at -44 (score 4.9)
  galM (BIFBRE_01694): Aldose 1-epimerase (EC 5.1.3.3)
Operon tkt-tal
  Site: AATTGTGAACGCTAACAGAA at -156 (score 5.8)
  tkt (BIFBRE_01332): Transketolase (EC 2.2.1.1)
  tal (BIFBRE_01331): Transaldolase (EC 2.2.1.2)
Operon araQ
  Site: CAATGTGAGCGCTCACGCGA at -146 (score 5.4)
  araQ (BIFBRE_02212): Transcriptional regulator of central carbohydrate metabolism, LacI family
Operon eno
  Site: CATTGTGAGCGCTCACATCA at -108 (score 6.1)
  eno (BIFBRE_01016): Enolase (EC 4.2.1.11)
Operon ldh
  Site: GGCTGTGAGCGCTAACAACT at -160 (score 5.9)
  ldh (BIFBRE_01807): L-lactate dehydrogenase (EC 1.1.1.27)
